The Chromatin Bound Proteome (part 1 of 2)

Organism: Plasmodium falciparum 3D7
Source: Malaria Parasite Metabolic Pathways (MPMP)

Category: Genetic Information Processing > Chromosome structure (Mitosis and Chromosome Separation)

Proteins in the map (part 1 of 2):
- PF3D7_0103600: ATP-dependent DNA/RNA helicase psh1
- PF3D7_0105200: RAP01
- PF3D7_0105700: asparagine-rich antigen Pfa35-2
- PF3D7_0105800: cyclin-dependent kinases regulatory subunit, putative
- PF3D7_0106700: small ribosomal subunit assembling AARP2 protein asparagine and aspartate rich protein 2
- PF3D7_0107000: centrin-1
- PF3D7_0107200: ccr4 domain-containing protein 3, putative
- PF3D7_0107600: eukaryotic translation initiation factor 2-alpha kinase 2
- PF3D7_0107800: double-strand break repair protein MRE11
- PF3D7_0109100: LCCL domain-containing protein
- PF3D7_0109700: rRNA biogenesis protein RRP36
- PF3D7_0110400: DNA-directed RNA polymerase II subunit RPB9, putative
- PF3D7_0110500: bromodomain protein 3, putative; bdp3
- PF3D7_0110900: adenylate kinase-like protein 1
- PF3D7_0111300: p-loop containing nucleoside triphosphate hydrolase, putative
- PF3D7_0203000: repetitive organellar protein, putative
- PF3D7_0203100: protein kinase, putative
- PF3D7_0203300: ERCC1 nucleotide excision repair protein, putative
- PF3D7_0203900: 5'-3' exonuclease, putative
- PF3D7_0204000: condensin-2 complex subunit h2, putative; caph2
- PF3D7_0205400: PCI domain-containing protein, putative
- PF3D7_0205500: DNA-directed RNA polymerase II 16 kDa subunit, putative
- PF3D7_0206000: DNA repair protein RAD2, putative
- PF3D7_0206600: DNA-directed RNA polymerase III subunit RPC10, putative
- PF3D7_0208700: shs2 domain-containing protein, putative
- PF3D7_0209700: RING zinc finger protein, putative
- PF3D7_0211700: tyrosine kinase-like protein, putative
- PF3D7_0214100: protein transport protein SEC31
- PF3D7_0214300: conserved Plasmodium protein, unknown function
- PF3D7_0214600: serine/threonine protein kinase stk2, putative
- PF3D7_0215700: DNA-directed RNA polymerase II subunit RPB2
- PF3D7_0217500: Calcium-dependent protein kinases; CDPK1
- PF3D7_0218400: ATPdependent RNA helicase ddx47, putative
- PF3D7_0218500: small nuclear ribonucleoprotein Sm D2, putative
- PF3D7_0218700: pre-mRNA-processing protein 45, putative
- PF3D7_0219600: replication factor c subunit 1
- PF3D7_0302100: serine/threonine protein kinase
- PF3D7_0302900: exportin-1, putative
- PF3D7_0303000: N-ethylmaleimide-sensitive fusion protein
- PF3D7_0303300: DNA-directed RNA polymerases I, II, and III subunit RPABC2, putative
- PF3D7_0303500: spindle pole body protein, putative
- PF3D7_0303800: IBR domain protein, putative
- PF3D7_0303900: phosphatidylethanolamine-binding protein, putative
- PF3D7_0305200: grip domain-containing protein, putative
- PF3D7_0307900: conserved Plasmodium protein, unknown function
- PF3D7_0308000: DNA polymerase delta small subunit, putative
- PF3D7_0308600: pre-mRNA-processing factor 19, putative
- PF3D7_0309200: serine/threonine protein kinase ark2, putative
- PF3D7_0309800: YTH domain-containing protein 2, putative
- PF3D7_0310100: calcium-dependent protein kinase 3, CDPK3
- PF3D7_0310200: phd finger protein, putative
- PF3D7_0312100: E3 ubiquitin-protein ligase, putative
- PF3D7_0312800: 60S ribosomal protein L26, putative
- PF3D7_0316500: kinetochore protein NUF2, putative
- PF3D7_0316900: E3 ubiquitin-protein ligase, putative
- PF3D7_0317200: cdc2-related protein kinase 4
- PF3D7_0317400: DNA replication complex gins protein, putative
- PF3D7_0317500: kinesin-5
- PF3D7_0317700: CPSF (cleavage and polyadenylation specific factor), subunit A, putative
- PF3D7_0318200: DNA-directed RNA polymerase II subunit RPB1
- PF3D7_0318300: conserved Plasmodium protein, unknown function
- PF3D7_0318600: cleavage and polyadenylation specificity factor, putative
- PF3D7_0319100: E3 ubiquitin-protein ligase RBX1, putative
- PF3D7_0319200: ccr4 domain-containing protein 4, putative
- PF3D7_0319400: kinesin-8x
- PF3D7_0319500: RNA-binding protein, putative
- PF3D7_0320800: ATP-dependent RNA helicase DDX6
- PF3D7_0321400: pseudo protein kinase 1, putative
- PF3D7_0321600: ATP-dependent RNA helicase ddx42, putative
- PF3D7_0322000: peptidyl-prolyl cis-trans isomerase
- PF3D7_0322100: mRNA-capping enzyme subunit beta
- PF3D7_0322200: conserved Plasmodium protein, unknown function
- PF3D7_0323500: survival motor neuron-like protein
- PF3D7_0323700: U4/U6.U5 tri-snRNP-associated protein 1, putative
- PF3D7_0403200: pre-mRNA splicing factor, putative
- PF3D7_0403700: pre-mRNA-splicing factor CLF1, putative
- PF3D7_0403900: SET domain protein, putative
- PF3D7_0404100: AP2 domain transcription factor AP2-SP2, putative
- PF3D7_0405000: ATP-dependent RNA helicase ddx51, putative
- PF3D7_0405400: pre-mRNA-processing-splicing factor 8, putative
- PF3D7_0407300: transcription factor, putative
- PF3D7_0407900: AAA family ATPase, putative
- PF3D7_0408200: conserved Plasmodium protein, unknown function
- PF3D7_0409600: replication protein A1, large subunit
- PF3D7_0410900: conserved Plasmodium protein, unknown function
- PF3D7_0411200: pp-loop family protein, putative
- PF3D7_0411400: DEAD box ATP-dependent RNA helicase, putative
- PF3D7_0411900: DNA polymerase alpha
- PF3D7_0413600: 26S protease regulatory subunit 6B, putative; 26S proteasome AAA-ATPase subunit RPT3
- PF3D7_0414200: calmodulin-like protein
- PF3D7_0414500: RNA-binding protein, putative
- PF3D7_0414700: GTP-binding protein, putative
- PF3D7_0415300: cdc2-related protein kinase 3
- PF3D7_0415500: nuclear cap-binding protein subunit 2, putative
- PF3D7_0415800: phil1-interacting candidate pic3
- PF3D7_0416000: RNA-binding protein, putative
- PF3D7_0416400: histone acetyltransferase, putative
- PF3D7_0416800: small GTP-binding protein sar1
- PF3D7_0418400: lsm domain-containing protein, putative
- PF3D7_0419600: ran-specific GTPase-activating protein 1, putative
- PF3D7_0419900: phosphatidylinositol 4-kinase, putative
- PF3D7_0420000: zinc finger protein, putative
- PF3D7_0420100: serine/threonine protein kinase RIO2
- PF3D7_0420300: AP2 domain transcription factor
- PF3D7_0422500: pre-mRNA-splicing helicase BRR2, putative
- PF3D7_0423400: apical asparagine-rich protein AARP
- PF3D7_0501400: interspersed repeat antigen
- PF3D7_0501800: chromatin assembly factor 1 subunit a CAF1A
- PF3D7_0503300: serine/arginine-rich splicing factor 12
- PF3D7_0503500: protein kinase, putative
- PF3D7_0504200: ATP-dependent RNA helicase ddx27, putative
- PF3D7_0504400: ATP-dependent helicase, putative
- PF3D7_0505500: DNA mismatch repair protein MSH6, putative
- PF3D7_0506800: transcription factor 25, putative
- PF3D7_0507600: protein caf40, putative
- PF3D7_0507700: nuclear protein localization protein 4, putative
- PF3D7_0508400: conserved protein, unknown function
- PF3D7_0508700: pre-mRNA-processing ATP-dependent RNA helicase PRP5, putative
- PF3D7_0509500: ERCC4 domain-containing protein, putative
- PF3D7_0509800: phosphatidylinositol 4-kinase beta
- PF3D7_0510100: kh domain-containing protein, putative
- PF3D7_0510200: peptidyl-prolyl cis-trans isomerase
- PF3D7_0510500: topoisomerase I
- PF3D7_0510800: WD repeat-containing protein, putative
- PF3D7_0511700: EKC/KEOPS complex subunit CGI121
- PF3D7_0512600: ras-related protein Rab-1B
- PF3D7_0513200: cpsf domain-containing protein, putative
- PF3D7_0513400: GTP-binding protein yiha1, yiha1
- PF3D7_0513800: ras-related protein Rab-1A
- PF3D7_0514100: ATP-dependent DNA helicase UvrD
- PF3D7_0515300: phosphatidylinositol 3-kinase
- PF3D7_0515600: gamete egress protein gep
- PF3D7_0516000: RAP protein, putative
- PF3D7_0516800: AP2 domain transcription factor AP2-O2, putative
- PF3D7_0517300: serine/arginine-rich splicing factor 1
- PF3D7_0517400: FACT complex subunit SPT16, putative
- PF3D7_0518200: SWIB/MDM2 domain-containing protein
- PF3D7_0518400: cyclin
- PF3D7_0518500: ATP-dependent RNA helicase DDX23, putative
- PF3D7_0519000: histone RNA hairpin-binding protein, putative
- PF3D7_0519600: zinc finger protein, putative
- PF3D7_0519700: FOP domain-containing protein, putative
- PF3D7_0521300: zinc finger protein, putative
- PF3D7_0521700: ATP-dependent RNA helicase ddx1, putative
- PF3D7_0522200: transcription initiation factor TFIID subunit 10, putative
- PF3D7_0522800: pre-mRNA-splicing factor BUD31, putative
- PF3D7_0525200: structural maintenance of chromosomes protein 6, putative
- PF3D7_0525500: WD repeat-containing protein, putative
- PF3D7_0526300: WD repeat-containing protein 55, putative
- PF3D7_0526500: conserved Plasmodium protein, unknown function
- PF3D7_0527000: DNA replication licensing factor MCM3, putative
- PF3D7_0527200: ubiquitin carboxyl-terminal hydrolase 14
- PF3D7_0528700: peptidyl-prolyl cis-trans isomerase
- PF3D7_0528800: nuclear GTP-binding protein, putative
- PF3D7_0529500: cell cycle regulator protein, putative
- PF3D7_0529800: conserved Plasmodium protein, unknown function
- PF3D7_0529900: RING zinc finger protein, putative
- PF3D7_0530600: XAP-5 DNA binding protein, putative
- PF3D7_0531400: g-patch domain-containing protein, putative
- PF3D7_0602400: elongation factor G
- PF3D7_0602600: sac3 domain-containing protein, putative
- PF3D7_0602800: jmjc domain-containing protein 2, putative
- PF3D7_0603400: trophozoite exported protein 1
- PF3D7_0603600: at-rich interactive domain-containing protein, putative
- PF3D7_0603800: NdP2 protein, putative
- PF3D7_0604800: RAP protein, putative
- PF3D7_0605300: erine/threonine protein kinase ark1
- PF3D7_0605500: cyclin dependent kinase binding protein, putative
- PF3D7_0606100: RNA-binding protein, putative
- PF3D7_0606500: polypyrimidine tract binding protein, putative
- PF3D7_0606700: coatomer alpha subunit, putative
- PF3D7_0607000: translation initiation factor IF-2, putative
- PF3D7_0607200: RING zinc finger protein, putative
- PF3D7_0607600: spindle assembly abnormal protein 6, putative
- PF3D7_0607700: conserved Plasmodium protein, unknown function
- PF3D7_0610100: pre-mRNA-splicing factor SLU7, putative
- PF3D7_0610200: RNA-binding protein, putative
- PF3D7_0610400: histone H3
- PF3D7_0610600: calcium-dependent protein kinase 2
- PF3D7_0610900: transcription elongation factor SPT5, putative
- PF3D7_0611200: ap2 domain transcription factor ap2-exp2
- PF3D7_0611400: swi/snf-related matrix-associated actin-dependent regulator of chromatin
- PF3D7_0611900: lsm12, putative
- PF3D7_0612200: leucine-rich repeat protein
- PF3D7_0612900: nucleolar GTP-binding protein 1, putative
- PF3D7_0613300: rhoptry protein ROP14
- PF3D7_0613500: AP-3 complex subunit beta, putative
- PF3D7_0614400: pre-mRNA-splicing factor CWF7, putative
- PF3D7_0615500: cdc2-related protein kinase 5
- PF3D7_0615700: tho complex subunit 4, putative
- PF3D7_0616200: kinetochore protein NDC80, putative
- PF3D7_0617200: bfr1 domain-containing protein, putative
- PF3D7_0617800: histone H2A
- PF3D7_0617900: histone H3 variant
- PF3D7_0619000: fpl domain-containing protein, putative
- PF3D7_0619400: cell division cycle protein 48 homologue, putative
- PF3D7_0619500: acyl-CoA synthetase
- PF3D7_0620000: PIMMS43 protein
- PF3D7_0620500: cleavage stimulation factor subunit 1, putative
- PF3D7_0621900: signal recognition particle subunit SRP68, putative
- PF3D7_0623100: nuclear polyadenylated rna-binding protein nab2
- PF3D7_0623400: mei2-like RNA-binding protein, putative, mei2
- PF3D7_0623600: splicing factor-like protein, putative
- PF3D7_0623800: tyrosine kinase-like protein, putative
- PF3D7_0624500: anaphase-promoting complex subunit 11, putative
- PF3D7_0624600: iswi chromatin-remodeling complex atpase
- PF3D7_0625600: poly(A) polymerase PAP, putative
- PF3D7_0626500: centrosomal protein cep135, putative
- PF3D7_0627200: myosin light chain, putative
- PF3D7_0627300: E3 ubiquitin-protein ligase RNF5, putative
- PF3D7_0627500: protein DJ-1
- PF3D7_0627700: transportin
- PF3D7_0627900: ribonuclease P protein subunit p29, putative
- PF3D7_0628100: hect domain-containing protein 1, putative
- PF3D7_0628200: eukaryotic translation initiation factor 2-alpha kinase
- PF3D7_0628600: DNA methyltransferase 1-associated protein 1, putative
- PF3D7_0628900: RAP protein, putative
- PF3D7_0629000: Glucosamine-6P N-acetyltransferase
- PF3D7_0629400: polyadenylate-binding protein 3, putative
- PF3D7_0629600: Ribosomal RNA-processing protein 7
- PF3D7_0629700: SET domain protein, putative
- PF3D7_0630300: DNA polymerase epsilon catalytic subunit A, putative
- PF3D7_0630500: ribosome biogenesis protein YTM1, putative
- PF3D7_0630900: ATP-dependent RNA helicase HAS1
- PF3D7_0702900: centrin, putative
- PF3D7_0704300: conserved Plasmodium membrane protein, unknown function
- PF3D7_0704400: phosphoinositide-binding protein, putative
- PF3D7_0704500: serine/threonine protein kinase, putative
- PF3D7_0705000: mrna cap guanine-n7 methyltransferase, putative
- PF3D7_0705400: DNA replication licensing factor MCM7
- PF3D7_0705600: RNA helicase, putative
- PF3D7_0706700: DNA mismatch repair protein MSH2, putative
- PF3D7_0707900: ribosomal protein S8e, putative
- PF3D7_0708100: DNA-directed RNA polymerases I, II, and III subunit RPABC5, putative
- PF3D7_0708400: heat shock protein 90
- PF3D7_0708500: heat shock protein 86 family protein
- PF3D7_0709300: mediator of RNA polymerase II transcription subunit 14, putative
- PF3D7_0709400: Cg7 protein
- PF3D7_0709500: nucleic acid-binding protein, putative
- PF3D7_0709600: ribonucleases P/MRP protein subunit POP1, putative
- PF3D7_0710200: conserved Plasmodium protein, unknown function
- PF3D7_0710400: DNA repair protein RAD14, putative
- PF3D7_0711000: AAA family ATPase, CDC48 subfamily
- PF3D7_0714000: histone H2B variant
- PF3D7_0714500: transcription elongation factor s-II, putative
- PF3D7_0715300: calcium/calmodulin-dependent protein kinase, putative
- PF3D7_0715600: GTP-binding translation elongation factor tu family protein, putative
- PF3D7_0716000: RNA-binding protein, putative
- PF3D7_0716800: eukaryotic translation initiation factor 3 subunit I, putative
- PF3D7_0717100: cral/trio domain-containing protein, putative
- PF3D7_0717300: transcription initiation factor IIE subunit alpha, putative
- PF3D7_0717500: calcium-dependent protein kinase 4, CDPK4
- PF3D7_0717600: inner membrane complex protein, putative
- PF3D7_0719200: NIMA related kinase 4
- PF3D7_0719400: conserved Plasmodium protein, unknown function
- PF3D7_0720100: pre-rRNA-processing protein ESF2, putative
- PF3D7_0722400: OBG-like ATPase 1, putative
- PF3D7_0722500: pre-mRNA-splicing factor CWC15, putative
- PF3D7_0722600: U3 small nucleolar RNA-associated protein 7, putative
- PF3D7_0723000: tRNAHis guanylyltransferase, putative
- PF3D7_0724100: conserved Plasmodium protein, unknown function
- PF3D7_0724600: protein kinase, putative
- PF3D7_0724900: kinesin-20, putative
- PF3D7_0725200: mago nashi protein homologue, putative
- PF3D7_0726200: serine/threonine protein kinase, FIKK family
- PF3D7_0726300: DNA mismatch repair protein PMS1, putative
- PF3D7_0727100: conserved Plasmodium protein, unknown function
- PF3D7_0727300: DNA (cytosine-5)-methyltransferase
- PF3D7_0728600: ring zinc finger protein, putative
- PF3D7_0729400: ribosome biogenesis protein BRX1 homolog, putative
- PF3D7_0730200: AP-4 complex subunit beta, putative
- PF3D7_0730300: AP2 domain transcription factor AP2-L, putative
- PF3D7_0801500: nucleolar protein 10, putative
- PF3D7_0802300: periodic tryptophan protein 2, putative
- PF3D7_0802400: cyclin-like protein, putative
- PF3D7_0803000: peptidyl-prolyl cis-trans isomerase
- PF3D7_0803100: U3 small nucleolar RNA-associated protein 14, putative
- PF3D7_0803200: filament assembling protein, putative
- PF3D7_0803300: mitogen-activated protein kinase organizer 1, putative
- PF3D7_0803500: AAA family ATPase, putative
- PF3D7_0804800: peptidyl-prolyl cis-trans isomerase
- PF3D7_0805400: acetyltransferase, putative
- PF3D7_0805700: serine/threonine protein kinase, FIKK family
- PF3D7_0806600: kinesin-like protein, putative
- PF3D7_0807000: YEATS domain-containing protein, putative
- PF3D7_0807100: parasite specific helicase 3
- PF3D7_0807300: ras-related protein Rab-18
- PF3D7_0807600: conserved Plasmodium protein, unknown function
- PF3D7_0809500: histone acetyltransferase subunit NuA4, putative
- PF3D7_0809600: peptidase family C50, putative separase, putative
- PF3D7_0809900: jmjc domain-containing protein 1, putative
- PF3D7_0810600: ATP-dependent RNA helicase dbp1, putative
- PF3D7_0812400: karyopherin alpha
- PF3D7_0812500: RNA-binding protein, putative
- PF3D7_0812700: U1 small nuclear ribonucleoprotein c, putative
- PF3D7_0813200: CS domain protein, putative
- PF3D7_0813700: ABC transporter F family member 1, putative, ABCF1
- PF3D7_0814200: DNA/RNA-binding protein Alba 1
- PF3D7_0814300: aaa family ATPase, putative
- PF3D7_0815100: heptatricopeptide repeat and rap domain-containing protein, putative
- PF3D7_0815200: importin beta, putative
- PF3D7_0815600: eukaryotic translation initiation factor 3 subunit G, putative
- PF3D7_0816000: ribosome assembly protein RRB1, putative
- PF3D7_0816600: chaperone protein ClpB1
- PF3D7_0816800: meiotic recombination protein DMC1, putative
- PF3D7_0817400: phosphatase, putative
- PF3D7_0817900: high mobility group protein B2
- PF3D7_0818400: rRNA-processing protein fcf1, putative
- PF3D7_0818700: DNA helicase, putative
- PF3D7_0819000: ribonuclease, putative
- PF3D7_0819900: U6 snRNA-associated Sm-like protein LSm3, putative
- PF3D7_0820000: helicase SRCAP, putative Snf2-related CBP activator, putative
- PF3D7_0821100: protein kinase 1
- PF3D7_0821300: ATP-dependent RNA helicase dhx36, putative
- PF3D7_0822100: mediator of RNA polymerase II transcription subunit 7, putative
- PF3D7_0822300: small nuclear ribonucleoprotein G, putative
- PF3D7_0822400: conserved Plasmodium protein, unknown function
- PF3D7_0822800: U5 small nuclear ribonucleoprotein 40 kda protein, putative
- PF3D7_0823000: serine/threonine protein kinase vps15
- PF3D7_0823200: RNA-binding protein, putative
- PF3D7_0824100: 3'-5' exonuclease, putative
- PF3D7_0824200: conserved Plasmodium protein, unknown function
- PF3D7_0824300: GTP-binding protein obg2, putative
- PF3D7_0825500: protein KRI1, putative
- PF3D7_0826300: SPRY domain, putative
- PF3D7_0826700: receptor for activated c kinase
- PF3D7_0827000: ATP-dependent RNA helicase DBP10, putative
- PF3D7_0827800: SET domain protein, putative
- PF3D7_0828700: onserved protein, unknown function
- PF3D7_0902400: serine/threonine protein kinase, FIKK family
- PF3D7_0902500: serine/threonine protein kinase, FIKK family
- PF3D7_0902600: serine/threonine protein kinase, FIKK family
- PF3D7_0903400: ATP-dependent RNA helicase ddx60, putative
- PF3D7_0903600: conserved Plasmodium protein, unknown function
- PF3D7_0904100: AP-4 complex subunit epsilon, putative
- PF3D7_0904700: bacterial histone-like protein
- PF3D7_0904800: replication protein A1, small fragment
- PF3D7_0904900: copper-transporting ATPase
- PF3D7_0905600: WD repeat-containing protein 66, putative
- PF3D7_0905800: conserved Plasmodium protein, unknown function
- PF3D7_0905900: coatomer subunit beta, putative
- PF3D7_0906500: arginase
- PF3D7_0908000: plasma membrane protein 1, putative
- PF3D7_0909700: FHA domain protein, putative
- PF3D7_0909900: helicase ski2w
- PF3D7_0910000: histone-lysine n-methyltransferase set4
- PF3D7_0910800: cytosolic Fe-S cluster assembly factor NBP35, putative
- PF3D7_0910900: DNA primase large subunit, putative
- PF3D7_0911500: conserved Plasmodium protein, unknown function
- PF3D7_0911700: GTP-binding protein, putative
- PF3D7_0912500: sap domain-containing protein
- PF3D7_0914100: conserved Plasmodium protein, unknown function
- PF3D7_0914600: transcription elongation factor 1, putative
- PF3D7_0914800: GINS complex subunit Psf3, putative
- PF3D7_0916700: RNA-binding protein musashi, putative
- PF3D7_0917100: N-glycosylase/DNA lyase, putative
- PF3D7_0917600: pre-mRNA-splicing factor ATP-dependent RNA helicase PRP43, putative
- PF3D7_0918600: ATP-dependent DNA helicase Q1; bloom protein homolog
- PF3D7_0919000: nucleosome assembly protein
- PF3D7_0919800: TLD domain-containing protein
- PF3D7_0919900: regulator of chromosome condensation, putative
- PF3D7_0920200: CS domain protein, putative
- PF3D7_0920500: ADP-ribosylation factor, putative
- PF3D7_0920900: U4/U6 snRNA-associated-splicing factor, putative
- PF3D7_0921800: ribosome production factor 1, putative
- PF3D7_0922100: ubiquitin-like protein, putative
- PF3D7_0922700: pre-mRNA-splicing factor 18, putative
- PF3D7_0923000: DNA-directed RNA polymerase II subunit RPB3
- PF3D7_0923500: cyclin-dependent kinases regulatory subunit, putative
- PF3D7_0923900: polyadenylate-binding protein 2, putative
- PF3D7_0924700: splicing factor 3A subunit 3, putative
- PF3D7_0924800: telomeric repeat binding factor 1, putative
- PF3D7_0925200: ribosomal RNA-processing protein 8, putative
- PF3D7_0925700: histone deacetylase 1
- PF3D7_0926000: protein kinase, putative
- PF3D7_0926100: protein kinase, putative
- PF3D7_0926300: protein kinase, putative
- PF3D7_0926800: conserved Plasmodium protein, unknown function
- PF3D7_0926900: replication termination factor, putative
- PF3D7_0927000: Hsp90 co-chaperone p23
- PF3D7_0927600: RNA-binding protein, putative
- PF3D7_0928200: conserved Plasmodium protein, unknown function
- PF3D7_0928800: serine/threonine protein kinase, putative
- PF3D7_0929000: transcription initiation factor TFIID subunit 7, putative
- PF3D7_0929200: RNA-binding protein, putative
- PF3D7_0930400: zinc finger protein, putative
- PF3D7_0930600: peptidyl-prolyl cis-trans isomerase
- PF3D7_0930800: conserved Plasmodium membrane protein, unknown function
- PF3D7_0931100: nucleolar protein Nop52, putative
- PF3D7_0932800: importin alpha re-exporter
- PF3D7_0933000: cstf domain-containing protein, putative
- PF3D7_0933200: calcyclin binding protein, putative
- PF3D7_0934400: AP2 domain transcription factor, putative
- PF3D7_0934700: UBX domain, putative
- PF3D7_0934800: cAMP-dependent protein kinase catalytic subunit
- PF3D7_0935000: U2 small nuclear ribonucleoprotein B'', putative
- PF3D7_1002400: transformer-2 protein homolog beta, putative
- PF3D7_1003300: N-terminal acetyltransferase A complex catalytic subunit ARD1, putative
- PF3D7_1004200: WD repeat-containing protein, putative
- PF3D7_1004300: E3 ubiquitin-protein ligase, putative
- PF3D7_1004400: RNA-binding protein, putative
- PF3D7_1005100: U3 small nucleolar RNA-associated protein 25, putative
- PF3D7_1005500: regulator of nonsense transcripts 1, putative
- PF3D7_1006100: CCR4-NOT transcription complex subunit 5, putative
- PF3D7_1006200: DNA/RNA-binding protein Alba 3
- PF3D7_1006400: heptatricopeptide repeat-containing protein, putative
- PF3D7_1006800: G-strand-binding protein 2
- PF3D7_1007200: rho GTPase-activating protein, putative
- PF3D7_1007300: RING zinc finger protein, putative
- PF3D7_1008000: histone deacetylase 2
- PF3D7_1008200: flap endonuclease, putative
- PF3D7_1008400: 26S protease regulatory subunit 4, putative
- PF3D7_1008800: nucleolar protein 5, putative
- PF3D7_1009200: ribonuclease, putative
- PF3D7_1010400: morn repeat protein, putative, VIRMA
- PF3D7_1010700: dolichyl-phosphate-mannose-protein mannosyltransferase, putative
- PF3D7_1011700: DNA repair protein RAD23, putative
- PF3D7_1012000: ring zinc finger protein, putative
- PF3D7_1012900: autophagy-related protein 18
- PF3D7_1013000: zinc finger protein, putative
- PF3D7_1013100: U3 small nucleolar RNA-associated protein 13, putative
- PF3D7_1013500: phosphoinositide-specific phospholipase C
- PF3D7_1014300: spry domain-containing protein, putative
- PF3D7_1014400: MO15-related protein kinase
- PF3D7_1014600: transcriptional coactivator ADA2
- PF3D7_1015400: rmi1 domain-containing protein, putative
- PF3D7_1015500: nucleotidyltransferase, putative
- PF3D7_1017000: DNA polymerase delta catalytic subunit
- PF3D7_1018000: tRNA pseudouridine synthase, putative
- PF3D7_1018500: pre-mRNA splicing factor rds3, putative
- PF3D7_1020200: conserved Plasmodium protein, unknown function
- PF3D7_1020700: histone acetyltransferase, putative
- PF3D7_1020900: ADP-ribosylation factor 1
- PF3D7_1021500: ATP-dependent RNA helicase ROK1, putative
- PF3D7_1021800: schizont egress antigen-1
- PF3D7_1022000: RNA-binding protein uis12, putative
- PF3D7_1022400: serine/arginine-rich splicing factor 4
- PF3D7_1024200: RNA-binding protein, putative
- PF3D7_1024600: RAP protein, putative
- PF3D7_1027100: U3 small nucleolar ribonucleoprotein protein MPP10, putative
- PF3D7_1027600: meiotic recombination protein spo11-2, putative
- PF3D7_1027700: centrin-3
- PF3D7_1028200: ring zinc finger protein, putative
- PF3D7_1028300: rRNA-processing protein EBP2, putative
- PF3D7_1028500: partial cstf domain-containing protein, putative
- PF3D7_1029200: WD repeat-containing protein, putative
- PF3D7_1029800: heptatricopeptide repeat and rap domain-containing protein, putative
- PF3D7_1029900: orc3 domain-containing protein, putative
- PF3D7_1030100: pre-mRNA-splicing factor ATP-dependent RNA helicase PRP22, putative
- PF3D7_1032700
- PF3D7_1033500: WD repeat-containing protein 70, putative
- PF3D7_1033600: pre-mRNA-splicing factor cef1, putative
- PF3D7_1033700: bromodomain protein 2
- PF3D7_1034700: ADP-ribosylation factor, putative
- PF3D7_1037000: DNA polymerase zeta catalytic subunit, putative
- PF3D7_1037600: TFIIH basal transcription factor complex helicase XBP subunit, putative
- PF3D7_1103800: CCR4-NOT transcription complex subunit not1-g, putative
- PF3D7_1104200: chromatin remodeling protein
- PF3D7_1104500: WD repeat-containing protein, putative
- PF3D7_1104700: DNA-directed RNA polymerase III subunit RPC8, putative
- PF3D7_1104900: calcium/calmodulin-dependent protein kinase, putative
- PF3D7_1105200: WD repeat-containing protein WRAP73, putative
- PF3D7_1105400: 40S ribosomal protein S4, putative
- PF3D7_1105500: centrin-4
- PF3D7_1105700: tRNA-splicing ligase RTCB
- PF3D7_1106000: RuvB-like helicase 2
- PF3D7_1106600: DEAD/DEAH box helicase, putative
- PF3D7_1106800: pseudo-tyrosine kinase-like protein
- PF3D7_1107000: U6 snRNA-associated Sm-like protein LSm4, putative
- PF3D7_1107400: DNA repair protein RAD51
- PF3D7_1107700: pescadillo homolog
- PF3D7_1107800: AP2 domain transcription factor, putative
- PF3D7_1108000: IWS1-like protein, putative
- PF3D7_1108300
- PF3D7_1110200: pre-mRNA-processing factor 6, putative
- PF3D7_1110300: g-patch domain-containing protein, putative
- PF3D7_1110400: RNA-binding protein, putative
- PF3D7_1111600: endonuclease/exonuclease/phosphatase family protein, putative
- PF3D7_1112100: conserved Plasmodium protein, unknown function
